Kinetic measurements of one enzymatic reaction
Enterococcus faecalis: formate C-acetyltransferase (EC 2.3.1.54). Source: The pyruvate formate-lyase system of Streptococcus faecalis. I. Purification and properties of the formate-pyruvate exchange enzyme (PMID 4978444).
  - reverse direction; pH 7.5, 37 °C; concentration(unknown compound) 0.031 mg/ml, Km(Pyruvate) 0.02 M, concentration(Formate) 0.125 M
  - forward direction; pH 7.5, 37 °C; Km(Formate) 0.0584 M, concentration(Pyruvate) 0.05 M, concentration(unknown compound) 0.036 mg/ml
Lactococcus lactis subsp. cremoris: formate C-acetyltransferase (EC 2.3.1.54). Source: Regulation of pyruvate metabolism in Lactococcus lactis depends on the imbalance between catabolism and anabolism (PMID 11369999).
  - reverse direction; pH 7.2, 30 °C; concentration(Pyruvate) 0.02 M, Km(Pyruvate) 0.0004 M, concentration(Coenzyme A) 0.0002 M
  - reverse direction; inhibited by Glycerone phosphate; pH 7.2, 30 °C; concentration(Coenzyme A) 0.0002 M, Ki(Glycerone phosphate) 0.001 M, concentration(Pyruvate) 0.02 M
  - reverse direction; inhibited by Glyceraldehyde 3-phosphate; pH 7.2, 30 °C; concentration(Coenzyme A) 0.0002 M, concentration(Pyruvate) 0.02 M, Ki(Glyceraldehyde 3-phosphate) 0.0007 M
Lactococcus lactis subsp. lactis: formate C-acetyltransferase (EC 2.3.1.54). Source: Galactose fermentation by Streptococcus lactis and Streptococcus cremoris: pathways, products, and regulation (PMID 6776093).
  - reverse direction; pH 7.5, 37 °C; concentration(Pyruvate) 0.002 to 0.01 M, Km(Pyruvate) 0.0065 ± 0.0025 M, concentration(Formate) 0.06 M
  - reverse direction; pH 7.5, 37 °C; concentration(Pyruvate) 0.002 to 0.01 M, concentration(Formate) 0.06 M, Km(Pyruvate) 0.0081 ± 0.0014 M
Lactococcus lactis subsp. lactis: formate C-acetyltransferase (EC 2.3.1.54), pfl (O32797). Source: Control of the shift from homolactic acid to mixed-acid fermentation in Lactococcus lactis: predominant role of the NADH/NAD+ ratio (PMID 9286977).
  - reverse direction; pH 7.2, 30 °C; concentration(Pyruvate) 0.02 M, concentration(Coenzyme A) 0.0002 M, Km(Pyruvate) 0.001 M
  - reverse direction; inhibited by Glycerone phosphate; pH 7.2, 30 °C; concentration(Coenzyme A) 0.0002 M, Ki(Glycerone phosphate) 0.0002 M, concentration(Pyruvate) 0.02 M
  - reverse direction; inhibited by Glyceraldehyde 3-phosphate; pH 7.2, 30 °C; concentration(Pyruvate) 0.02 M, Ki(Glyceraldehyde 3-phosphate) 0.0002 M, concentration(Coenzyme A) 0.0002 M
Streptococcus bovis: formate C-acetyltransferase (EC 2.3.1.54), pfl (O66391). Source: Effects of pH and energy supply on activity and amount of pyruvate formate-lyase in Streptococcus bovis (PMID 10966389).
  - reverse direction; rate law Michaelis-Menten; recombinant; concentration(Pyruvate) 0.0005 to 0.02 M, Km(Pyruvate) 0.002 M
Streptococcus mutans: formate C-acetyltransferase (EC 2.3.1.54), pfl (Q59934). Source: Purification of pyruvate formate-lyase from Streptococcus mutans and its regulatory properties (PMID 7061379).
  - reverse direction; pH 7.2, 35 °C; Km(Pyruvate) 0.0026 to 0.0054 M, Km(Coenzyme A) 9.1e-06 to 2.4e-05 M, concentration(Coenzyme A) 8e-05 M, concentration(Pyruvate) 0.02 M, specific enz. activity 0.0002 mol s^-1 g^-1

Reaction: Acetyl-CoA + Formate <-> Pyruvate + Coenzyme A (SABIO-RK)